MNXR99238: DM fald

Reaction: formaldehyde [side 1] = formaldehyde [side 2]
Mass and charge balanced. Transport between compartments.
Compounds:
- formaldehyde (MNXM1364673; chebi:16842), CH2O, charge 0, SMILES [H]C([H])=O

The same reaction in each source database:
- BiGG DM_fald_c (DM fald): Formaldehyde [model boundary] = Formaldehyde [cytosol]
- BiGG DM_fald_m (Demand Formaldehyde): Formaldehyde [model boundary] = Formaldehyde [mitochondrion]
- BiGG EX_fald_e (Formaldehyde exchange): Formaldehyde [model boundary] = Formaldehyde [extracellular]
- BiGG FALDtex (Formaldehyde transport via diffusion (extracellular to periplasm)): Formaldehyde [periplasm] = Formaldehyde [extracellular]
- BiGG FALDtly (Formaldehyde transport via diffusion (lysosomall)): Formaldehyde [cytosol] = Formaldehyde [lysosome]
- BiGG FALDtm (Formaldehyde transport via diffusion (mitochondrial)): Formaldehyde [cytosol] = Formaldehyde [mitochondrion]
- BiGG FALDtpp (Formaldehyde transport via diffusion (periplasm)): Formaldehyde [cytosol] = Formaldehyde [periplasm]
- BiGG HMR_3867 (HMR 3867): Formaldehyde [peroxisome] = Formaldehyde [cytosol]
- BiGG r1421 (Free diffusion): Formaldehyde [cytosol] = Formaldehyde [extracellular]
- ModelSEED rxn08461 (formaldehyde transport via diffusion (extracellular to periplasm); FALDtex; formaldehyde transport via diffusion): Formaldehyde [inside] = Formaldehyde [outside]
- ModelSEED rxn08462 (formaldehyde transport via diffusion (periplasm); FALDtpp; formaldehyde transport via diffusion): Formaldehyde [outside] = Formaldehyde [inside]
- ModelSEED rxn33660 (TR_met824_c_m; formaldehyde transport via diffusion): Formaldehyde [inside] = Formaldehyde [outside]
- VMH FALDtex: formaldehyde [extracellular] => formaldehyde [periplasm]
- VMH FALDtly: formaldehyde [lysosome] => formaldehyde [cytosol]
- VMH FALDtm: formaldehyde [mitochondrion] => formaldehyde [cytosol]
- VMH HMR_3867: formaldehyde [cytosol] => formaldehyde [peroxisome]
- VMH r1421: formaldehyde [extracellular] => formaldehyde [cytosol]
- VMH r1421pp: formaldehyde [periplasm] => formaldehyde [cytosol]
